Other alpha kinase family kinases
Class: enzyme

Members:
- alpha kinase 1: ALPK1 (alpha kinase 1)
- alpha kinase 3: ALPK3 (alpha kinase 3)